Cyclic AMP
Carassius auratus, Comparative Toxicogenomics Database, MeSH D000242

Interactions in context:
- A 86929 promotes the reaction [DRD1 protein results in increased chemical synthesis of Cyclic AMP] (PMID 8558425)
- A 86929 promotes the reaction [DRD5 protein results in increased chemical synthesis of Cyclic AMP] (PMID 8558425)
